MicroRNAs: A novel signature in the metastasis of esophageal squamous cell carcinoma
MicroRNAs: A novel signature in the metastasis of esophageal squamous cell carcinoma. Qi-Ying Wei, et al. World J Gastroenterol. 2024 Mar 21;30(11):1497-1523. PMC11008420, F2

MicroRNAs targeting the pathways of Wnt/β-catenin, IL6/Stat3, and TGF-β in esophageal squamous cell carcinoma metastasis. In esophageal squamous cell carcinoma (ESCC), miRNAs serve as crucial effector to Wnt/β-catenin, IL-6/STAT3 and TGF-β signalings, which is consistently involved in cancer metastasis[,,,,,,,,,,,,,,,,,,-,-,,,,,,,,-,,,,,,,,,,,,,,,,,,,,,,,,,,,,-,,]. Wnt/β-catenin signaling includs Wnts, receptors (such as Frizzled, FZD and low-density lipoprotein receptor-related proteins, LRP), Dishevelled (Dsh/Dvl), β-catenin, glycogen synthase kinase 3β (GSK-3β), Axin, APC (adenomatous polyposis coli), IL-6 is known to activate the downstream JAK/STAT3 signaling, and canonical TGF-β pathway is mediated by SMAD2, SMAD3, and SMAD4. ZEB1/2, Snail1/2, E-cadherin, N-cadherin, C-myc, Vimentin and MMPs are specific target and key factors for ESCC metastasis. “Green” and “Red” indicated oncomiRs and tumor-suppressive miRNAs, respectively. The dashed arrow and solid arrow indicated direct targeting effect and indirect targeting effect, respectively.

Candidate Homo sapiens genes, from OCR of the figure and alias matching: CD44, CDH1, TGFBR2, STAT3, SMAD2, SMAD3, APC, CTNNB1, SMAD4, CDH2, CCND1, ZEB2, ZEB1, MIR4292
